Automatic matches of the figure's words to Homo sapiens gene names (unchecked): FOXP3, CD4, LCK, CSK

Caption: Cyclic AMP-mediated induction of Treg cells and suppression of effector T cells. (A) The lymphoid infiltrate around solid tumours is inhibited by peripherally induced regulatory T cells exposed to a chronic antigenic stimulation and inflammation. Similarly, chronic infections such as by the HIV virus provide a continued antigenic stimulation leading to induction of a chronic inflammatory state and immunosuppression. (B) Continuous activation of T cells results in generation of adaptive Tregs that express COX-2, leading to PGE2 production. Increased PGE2 levels stimulate further FOXP3 expression in Treg cells in addition to inhibiting effector T cell function. Furthermore, naturally occurring Tregs have high cAMP levels and mediate their suppressive function by transferring cAMP to responder T cells through gap junctions. In addition, the ectoenzymes CD39 and CD73 expressed on naturally occurring Tregs degrade ATP/ADP and catalyze the generation of adenosine, acting via the adenosine A2a receptor on activated effector T cells and thereby suppressing their function by intracellular production of cAMP. Finally, T cell inhibition and induction of FOXP3 due to PGE2 secretion can also be a result of LPS-activated monocytes secreting PGE2. (C) In T cells, cAMP inhibits TCR-induced T cell activation and thereby exerts important immunoregulatory functions through a receptor – G protein – AC – cAMP – PKA type I – Csk inhibitory pathway assembled in T cell lipid rafts and acting on the Src family kinase Lck. (D) Ezrin serves to link transmembrane receptors such as CD43 to the actin cytoskeleton via its N-terminal FERM domain and with F-actin via its C-terminus. In T cell lipid rafts, ezrin functions as an AKAP, bringing PKA type I in the proximity to its downstream substrate Csk by forming a supramolecular signalling complex consisting of PKA type I, ezrin, EBP50, Cbp/PAG and Csk.
Paper: Modulation of T cell immune functions by the prostaglandin E2 – cAMP pathway in chronic inflammatory states. Kristoffer Watten Brudvik, et al. Br J Pharmacol. 2012 May;166(2):411-419. PMC3417476, Figure 1
Pathway figure: Cyclic AMP-mediated induction of Treg cells and suppression of effector T cells
